Different T cell subsets infiltrate the injured brain
The immune response of T cells and therapeutic targets related to regulating the levels of T helper cells after ischaemic stroke. Tian-Yu Lei, et al. J Neuroinflammation. 2021;18:25. PMC7814595, Fig. 3

Different T cell subsets infiltrate the injured brain. Th1 cells secrete proinflammatory cytokines, such as IFN-γ and TNF-α, to promote M1 polarization. M1 microglia also induce and recruit Th1 cells by secreting IL-12 and TNF-α and expressing chemokines, such as CXCL9 and CXCL10. Moreover, Th2 cells secrete anti-inflammatory cytokines, such as IL-4, IL-10 and IL-13, to promote M2 polarization, and M2 cells can induce and recruit Th2 cells by secreting IL-4, CCL17, CCL22 and CCL24. Th40 cells, which are proinflammatory, secrete both IFN-γ and IL-17A and infiltrate the injured brain in the early stage after brain injury. γδ T cells secrete proinflammatory IL-17 to aggravate brain injury. Moreover, γδ T cells and Th17 cells activate proinflammatory microglia by modulating the FasL/PTPN2/TNF-α signalling pathway, which aggravates ischaemic brain injury. Treg cells interact with microglia and modulate microglial polarization from the M1 phenotype into the M2 phenotype via IL-10, and they also regulate astrogliosis by producing the cytokine amphiregulin (Areg). CD8+ T cells can recruit CD4+ mononuclear cells via the cytokine IL-16 after femoral artery ligation, and CD4+ T cells contribute to the imbalance in M1 and M2 polarization

Candidate Homo sapiens genes, from OCR of the figure and alias matching: CXCL9, AREG, CD4, IL16, PTPN2
